VDR
Type: protein
Organism: Homo sapiens
Identifier: P11473
Protein name: Vitamin D3 receptor

Targets:
- VDR increases the expression of CYP3A4 by transcriptional regulation (indirect). PMID 12147248
- VDR increases the expression of HLA-DRB1 by transcriptional regulation (indirect). PMID 19956544
- VDR represses the expression of CYP24A1 by transcriptional regulation (indirect). PMID 9687155